hsa-miR-4479
Homo sapiens, miRTarBase

Content: experimentally tested microRNA to target interactions; genes are those of the organism named

Weak evidence from HITS-CLIP, PMID 19536157 (1):
- RPL14 (ribosomal protein L14)

Weak evidence from HITS-CLIP, PMID 23313552 (1):
ZBTB7A

Weak evidence from PAR-CLIP, PMID 22291592 (1):
AQP6

Weak evidence from PAR-CLIP, PMID 23446348 (1):
- POU3F3 (POU class 3 homeobox 3)

Weak evidence from PAR-CLIP, PMID 23592263 (8):
- ACVR1B (activin A receptor type 1B)
- CADM1 (cell adhesion molecule 1)
- CSTF2 (cleavage stimulation factor subunit 2)
- GPRIN1 (G protein regulated inducer of neurite outgrowth 1)
- HOXB8 (homeobox B8)
- PER1 (period circadian regulator 1)
- SLC12A5 (solute carrier family 12 member 5)
- VGF (VGF nerve growth factor inducible)

Weak evidence from PAR-CLIP, PMID 24398324 (1):
- CTC1 (CST telomere replication complex component 1)

Weak evidence from PAR-CLIP, PMID 26701625 (3):
PNPLA2, ANKRD23, AMOTL1
